Pathway figure: KEGG Pathway Analysis of ultravist-treated mast cells
Paper: Radiocontrast medium induces histamine release in association with upregulation of miR‑19a‑3p and miR‑362‑3p expression. Wei-Fang Chang, et al. Biomed Rep. 2024 Jun;20(6). PMC11099600, F4
Possible Homo sapiens genes, matched automatically to the figure's text: TNF, GRB10, DEPTOR, RHEB, RHO, MTOR, SKP2, RNF152, SLC3A2, FLCN, GSK3B, MAFK, PTEN

Caption: KEGG Pathway Analysis of ultravist-treated mast cells. P815 cells were stimulated with 50 mg/ml ultravist for 24 h. Subsequent KEGG pathway analysis of the mTOR signaling pathway revealed upregulation of genes related to (A) miR-19A-3p and (B) miR-362-3p, which are highlighted in red. KEGG, Kyoto Encyclopedia of Genes and Genomes; miRNA/miR, microRNA
